Pathway figure: Screening a Prognosis-Related Target Gene in Patients with HER-2-Positive Breast Cancer by Bioinformatics Analysis
Paper: Screening a Prognosis-Related Target Gene in Patients with HER-2-Positive Breast Cancer by Bioinformatics Analysis. Song Wang, et al. Med Princ Pract. 2021 Aug;30(4):376-384. PMC8436723, F4
Possible Homo sapiens genes, matched automatically to the figure's text: ORC2, MCM2, CYC1, E2F1, SKP2, CDK2, CDC6, PCNA, CDC7, DBF4, CDC25A, BUB1, MID2, BUB3, SMC3, CDH1

Caption: The position of RRM2-associated genes in the cell cycle. The corresponding genes in the pathway are marked with red circles.
